A KEGG ortholog group

Reactions catalysed:
* 22alpha-Hydroxy-campesterol + [Reduced NADPH---hemoprotein reductase] + Oxygen <=> (22S)-22-Hydroxycampest-4-en-3-one + [Oxidized NADPH---hemoprotein reductase] + 2 H2O (R07446)
* 6-Deoxoteasterone + [Reduced NADPH---hemoprotein reductase] + Oxygen <=> 3-Dehydro-6-deoxoteasterone + [Oxidized NADPH---hemoprotein reductase] + 2 H2O (R12965)

Pathways:
* Brassinosteroid biosynthesis (map00905)
* Metabolic pathways (map01100)
* Biosynthesis of secondary metabolites (map01110)

Modules:
* Castasterone biosynthesis, plants, campesterol => castasterone (M00371)

Functional classification:
* KEGG Orthology (KO) > Brite Hierarchies > Protein families: metabolism > Cytochrome P450
* Enzymes > 1. Oxidoreductases > 1.14  Acting on paired donors, with incorporation or reduction of molecular oxygen > 1.14.19  With oxidation of a pair of donors resulting in the reduction of O2 to two molecules of water > 1.14.19.79  this ortholog
* Cytochrome P450 > Cytochrome P450, plant type > CYP90 family

Name of this ortholog: 3beta,22alpha-dihydroxysteroid 3-dehydrogenase
KEGG ortholog K09588
Symbol: CYP90A1, CPD
EC: 1.14.19.79

Genes in model organisms:
* Arabidopsis thaliana (thale cress): CPD
* Oryza sativa japonica (Japanese rice): CPD1, CPD2

References:
* Szekeres M et al. Brassinosteroids rescue the deficiency of CYP90, a cytochrome P450, controlling cell elongation and de-etiolation in Arabidopsis. Cell 85:171-82 (1996) PMID:8612270
* Bancos S et al. Regulation of transcript levels of the Arabidopsis cytochrome p450 genes involved in brassinosteroid biosynthesis. Plant Physiol 130:504-13 (2002) doi:10.1104/pp.005439
* Ohnishi T et al. CYP90A1/CPD, a brassinosteroid biosynthetic cytochrome P450 of Arabidopsis, catalyzes C-3 oxidation. J Biol Chem 287:31551-60 (2012) doi:10.1074/jbc.M112.392720
